Organism: Homo sapiens
Source: UniProt tissue, tissue

Members (859):
- 2, AADAT, ABCA2, ABCB10, ABHD14B, ABI2, ACBD3, ACP3, ACP4, ACP6, ACVR1C, ADAM17, ADAMTS16, ADAMTS20, ADGRA2, AGPAT1, AGR2, AGR3, AHRR, AIFM3, AIG1, AKAP1, AKAP11, AKIP1, ALDH7A1, ALKBH2, ALKBH3, ALKBH4, ALKBH5, ALKBH7, ALOX15B, AMIGO2, ANGPTL1, ANGPTL2, ANLN, ANTXR2, AOC3, APC, APCDD1, APLNR, APOBEC3B, APOBEC3C, APOBEC3F, APOBEC3G, APOBEC3H, APOE, APPL1, AQP4, ARFGAP3, ARHGAP19
- ARHGAP28, ARHGEF4, ARID1A, ARID4B, ASCL4, ASMTL, ASPN, ASZ1, ATM, ATN1, ATP10A, AVEN, B3GALNT2, B3GAT2, B3GNTL1, B4GALNT4, B4GALT2, B4GALT3, B4GAT1, BAG1, BANF1, BANF2, BAP1, BAX, BAZ1B, BBS7, BCCIP, BCL2L2, BCL9, BEND3, BIRC2, BIRC7, BIVM, BLTP1, BMP2, BNC1, BRCA2, BTBD10, BTG3, BTNL2, C11orf24, C1GALT1C1, C1RL, C3AR1, C4A, C4B, C8orf17, CA12, CA13, CACNA1C
- CACNB3, CALML6, CAMLG, CARD19, CARD8, CATIP, CBLB, CBR3, CC2D2A, CCL26, CCL27, CCL8, CCN4, CCN5, CCN6, CCNG1, CCR10, CCR5, CD300LF, CD302, CD38, CDC123, CDCA4, CDIPT, CDK14, CDKL1, CDKL5, CDS1, CEACAM19, CEACAM3, CENPM, CENPW, CEP126, CHPF, CHPT1, CHRDL2, CHST10, CHST2, CHST7, CILK1, CKLF, CLCN6, CLEC12B, CLEC2A, CLOCK, CLU, CMAS, CNIH1, CNOT9, CNTNAP1
- COL20A1, COLCA1, CPEB1, CPTP, CRISP3, CRLF1, CRTAM, CRTC1, CRTC2, CRTC3, CRY2, CSE1L, CST3, CST5, CTAG1B, CTAGE3P, CTF1, CTSF, CTSO, CYLD, CYP1B1, CYP51A1, CYP7B1, DAZAP2, DCLK1, DDX11, DDX28, DDX4, DEDD2, DELE1, DEPP1, DERPC, DET1, DHX37, DIABLO, DIAPH2, DIP2B, DIRC1, DLC1, DMRTA1, DMRTC1, DMTF1, DNAAF6, DNAJB6, DNAJC9, DNALI1, DNMT3L, DOCK1, DOCK4, DPH1
- DPH2, DPP4, DPPA3, DSE, DTD1, DUSP12, DUSP18, DYNLRB2, DYNLT1, DZIP1, E2F6, EBAG9, ECM2, EDC3, EED, EFNA3, EFNA4, EHF, ELAC2, ELF1, ELF2, ELF4, ELOVL4, EMD, EMILIN1, ENPP2, ENTPD2, EPDR1, EPHA2, ERF, ERLIN1, ERV3-1, ERVFRD-1, ERVS71-1, ERVW-1, ESR2, ETNK1, ETNK2, ETV1, EXO1, EZH2, EZHIP, FAAH2, FADS3, FAF1, FAM110B, FAM110C, FAM20A, FAM32A, FAM53B
- FAM72A, FAM9B, FASTKD1, FASTKD2, FASTKD3, FASTKD5, FBLN2, FBLN5, FBN3, FER, FHL1, FILIP1, FLT4, FOCAD, FOLH1, FOXO1, FRMD3, FZD1, FZD2, FZD4, FZD6, G2E3, G6PC3, GABARAPL2, GADD45GIP1, GAL3ST4, GALNT10, GALNT12, GALNT14, GALNT15, GALNT3, GALNT6, GALNT9, GBGT1, GCN1, GDPD3, GIMAP4, GJA4, GLG1, GLIS3, GLYATL1, GMPR2, GNAQ, GNPDA2, GNRHR, GPC6, GPR173, GPR27, GPR3, GPRC5A
- GPRC5B, GPRC5D, GPRC6A, GRB14, GREM1, GSK3B, GTDC1, GTPBP2, GULP1, HACD2, HAUS7, HCFC2, HDGFL2, HERC5, HFM1, HIC1, HMBOX1, HNF4G, HNRNPDL, HSCB, HSD11B1, HSD11B2, HSD17B11, HSD17B12, HSD17B13, HSD17B8, HSD3B2, HSDL1, HTR3A, HTR3B, HTRA3, IFI16, IFT81, IGF2BP3, IGFL1, IGSF1, IGSF11, IKBKE, IL13RA1, IL17B, IL17RD, IL1RAPL1, IL22RA2, IL27RA, IL31RA, IL34, INCA1, INMT, INSR, IQSEC1
- IQSEC2, ISLR, ISYNA1, ITGA7, ITGB1BP1, ITGB3BP, ITGB8, ITIH5, ITSN1, JAZF1, JMJD6, KAT6B, KCMF1, KCND2, KCNE2, KCNK1, KCNK15, KCNMB2, KCNV2, KCTD1, KDM2A, KERA, KHDRBS2, KIF1B, KIF20B, KIF2B, KIF2C, KIF5C, KIFBP, KLHL5, KLK10, KLK6, KLKP1, KMT2B, KMT2C, KPNA4, KRBOX4, KRTAP5-1, KTN1, LAMP2, LANCL1, LEPR, LETMD1, LGR4, LHFPL1, LIMA1, LIPH, LPAR1, LPAR2, LPAR3
- LPAR4, LRP3, LRRC17, LRRC8A, LTBP3, LTF, LUC7L3, LUZP6, LXN, LY6E, LZTFL1, LZTS1, MADD, MAFIP, MAGEA11, MAMLD1, MAP1LC3C, MAP3K14, MAP3K7, MAP4K5, MAPK8IP1, MAPK8IP2, MEFV, MELK, MERTK, METTL3, MGST3, MIB1, MICA, MICB, MID2, MIER1, MKRN2, MLF1, MLLT11, MLX, MLYCD, MMP16, MMP19, MMP21, MMP23B, MNAT1, MRAP, MRPL43, MSH4, MSH5, MTMR4, MTTP, MUC15, MUC4
- MYH7B, MYNN, MYO1D, MYO6, MYO9B, N4BP1, NAA15, NAALAD2, NAGLU, NANOG, NANOS1, NANOS2, NANOS3, NBEA, NBEAL1, NBPF12, NCALD, NCDN, NCOA6, NCOA7, NDN, NEDD8, NEK3, NEK7, NFATC4, NHP2, NIT2, NKD1, NLRP2, NLRP7, NME6, NOD1, NOX5, NPB, NPFFR2, NPL, NPW, NR3C1, NR5A1, NRG1, NRG3, NTN4, NUAK1, NUDT11, NUFIP1, NUP210, NUPR1, OCIAD1, OLA1, OR51E1
- ORC5, OSBPL11, OSGIN1, OSGIN2, OVOL1, OVOL2, P2RY13, P3H3, P3H4, PABPC1L, PAFAH1B3, PAIP2, PAIP2B, PAK2, PALLD, PAPSS1, PAQR7, PARP10, PARP2, PARP3, PATJ, PBOV1, PCBP1, PCDH10, PCDH18, PCDH19, PCM1, PCSK7, PCYT1B, PDCL3, PDE6D, PDE8A, PDE9A, PDGFD, PDLIM1, PDS5A, PEAR1, PECAM1, PEG10, PEG3, PER1, PHEX, PHF20, PHF7, PI16, PI4KB, PIAS4, PIBF1, PIH1D1, PIK3C2A
- PIMREG, PINK1, PITPNM2, PITPNM3, PKD2, PLA2G15, PLA2G1B, PLA2G2A, PLD6, PLEKHA1, PLEKHF2, PLEKHG5, PLEKHM1, PLTP, PMEPA1, PMS2P1, PMS2P2, PNN, PNO1, POLK, POMZP3, POTED, PPA2, PPARG, PPIAL4A, PPIL2, PQBP1, PRAF2, PRDM4, PRDM5, PRMT2, PROK1, PROKR1, PROKR2, PRPF40B, PRR7, PRSS33, PRSS53, PTCHD3, PTGDS, PTGIS, PTK7, PTPRU, PTTG2, PUF60, PUM2, PXDN, RAB11FIP1, RAB2B, RAB41
- RAB43, RAD51, RAD51AP1, RAD51D, RAD54B, RAPH1, RARRES2, RBM20, RBPMS, RC3H1, RC3H2, RDH11, RELL2, REST, RFFL, RHBG, RHNO1, RHOXF1, RLN1, RLN2, RNF11, RNF144B, RNF32, RNF34, RNF41, RNF6, RNFT1, RNPC3, RPAIN, RPH3AL, RPS6KA2, RRP12, RSPO1, RTKN, RTP3, RUNDC3B, RUNX1T1, RXFP1, S100A16, SAAL1, SAP30, SAP30L, SAT2, SCAF1, SCARF2, SCGB1D1, SCGB1D2, SCGB1D4, SCGB2A1, SCML2
- SDAD1, SDCCAG8, SELENOW, SEMA3C, SEMA7A, SENP1, SENP6, SEPTIN8, SERPINA5, SERPINB12, SETDB2, SETMAR, SF1, SFRP1, SFRP2, SH2B1, SH2D2A, SHARPIN, SHF, SIGLEC10, SIL1, SIRPA, SIVA1, SLAIN2, SLC10A4, SLC10A6, SLC10A7, SLC1A1, SLC23A1, SLC25A25, SLC29A3, SLC30A10, SLC34A2, SLC39A8, SLC39A9, SLC4A7, SLC51A, SLC51B, SLC5A5, SLC7A2, SLC7A8, SLC9A2, SLCO1B1, SLCO2B1, SLCO4A1, SMAD6, SMAD9, SMARCA1, SMIM20, SMOC1
- SNAI2, SNCG, SORBS2, SORL1, SOX12, SOX13, SOX17, SOX18, SP110, SP140, SPAG16, SPARCL1, SPATA9, SPDEF, SPHKAP, SPON1, SRA1, SRPK1, SRPX2, SSPN, SSTR5, SSX2IP, ST18, STC1, STEAP2, STK40, STMN1, SUCLG2, SUCO, SULF2, SULT1C4, SYCP2L, TAFA5, TBC1D3, TBP, TBPL1, TBPL2, TBRG4, TBX2, TCEA2, TCEAL1, TCEAL7, TCF20, TDRD1, TEKT2, TENM2, TENM3, TET1, TEX15, TFAP2D
- TFCP2, TIA1, TIGD7, TINAGL1, TLK2, TLR1, TM7SF2, TMEM123, TMEM183BP, TMEM184C, TMEM204, TMEM43, TMEM9, TMEM98, TMPRSS7, TNFAIP8, TNFRSF10B, TNFRSF10D, TNFRSF11B, TNFSF12, TNFSF18, TNIP3, TNK1, TNKS1BP1, TNKS2, TOPORS, TP53BP2, TP53TG5, TPD52, TPR, TRAF5, TRDMT1, TRIB3, TRIL, TRIM16, TRIM22, TRIM28, TRIM32, TRIM33, TRIP10, TRMT6, TRPC3, TRPC6, TRPM3, TRPM5, TSKS, TSPYL1, TSSK6, TTBK1, TTC28
- TTYH1, TTYH2, TWF1, TWNK, TXNRD1, TXNRD2, UBE2K, UBE4B, UBLCP1, UBXN8, UCHL1, UGDH, UIMC1, UNC93A, USH2A, USP13, USP15, USP25, UTP20, VANGL1, VEGFC, VLDLR, VOPP1, VPS13B, VPS35, VPS45, VTCN1, WASF1, WASF3, WDR25, WFIKKN2, WIPF1, WNT2B, WWOX, XPNPEP2, XPO1, XRN2, XRRA1, YJEFN3, YPEL4, ZAR1, ZBTB16, ZER1, ZFAT, ZMIZ1, ZMIZ2, ZMPSTE24, ZNF143, ZNF185, ZNF200
- ZNF232, ZNF263, ZNF264, ZNF284, ZNF324, ZNF423, ZNF468, ZNHIT1, ZSWIM7

Category: Ovary